Caption: Applications of nanomaterials in cancer therapy and related bone diseases. A. Schematic illustration: Metal−Organic Framework Nanoparticles for Ameliorating Breast Cancer-Associated Osteolysis. Reproduced with permission [107]. Copyright from American Chemical Society, 2020. B. Fabrication of Au DENPs-MPC and the pathway for anti-neoplastic immunotherapy. Reproduced with permission [111]. Copyright from MDPI, 2022. C. Engineered Macrophage-Derived Nanoparticles Augment Microwave Ablation Efficiency in Osteosarcoma by Modulating the CD47-SIRPα Pathway: An Innovative Immunotherapeutic Strategy. Reproduced with permission [124]. Copyright from Elsevier Ltd, 2025. D. Dual-functional nanoplatform-induced mitophagy augments oxidative stress immunotherapy via microenvironmental modulation. Reproduced with permission [129].Copyright from Oxford University Press, 2025. E. Schematic illustration: Multimodal Regulation of Dendritic Cells via Mineralized Vaccines for Postsurgical Tumor Relapse Prevention. Reproduced with permission [131]. Copyright from American Chemical Society, 2025. F. A schematic representation elucidating the synthesis and the anti-neoplastic, osteoinductive mechanisms of BP@Gel-CD[SA] hydrogel in addressing lung cancer-induced osseous metastases. The photothermal and photodynamic properties of BP nanosheets enable hyperthermia and ROS-induced mitochondrial impairment, concurrently augmenting antitumor immunity via immunogenic cell death (ICD). The localized administration of SA further stimulates neoplastic cells to secrete IFNβ, facilitating the recruitment of immature dendritic cells (DCs) and subsequent activation of the adaptive immune response. Over an extended period, BP nanosheets foster osteogenesis at sites of tumor-mediated bone degradation, thereby enhancing bone integrity in the affected regions. Reproduced with permission [138]. Copyright from Elsevier Ltd, 2025. G. Schematic illustration: Manganese-pyrochloric acid photosensitizer nanocomplexes against osteosarcoma: achieving both high activatability and high effectiveness. Reproduced with permission [147]. Copyright from Frontiers Media SA, 2024
Paper: Multifunctional nanoplatforms deciphering immune resistance in bone tumors: cooperative delivery, immune reprogramming and microenvironment remodeling. Jiahang Li, et al. J Nanobiotechnology. 2026;24(NA). PMC13081377, F3
Pathway figure: Applications of nanomaterials in cancer therapy and related bone diseases
